putative pectin methyltransferase
KEGG ortholog K23870
Symbol: QUA2, TSD2
EC: 2.1.1.-

Functional classification:
- KEGG Orthology (KO) > Not Included in Pathway or Brite > Unclassified: metabolism > Enzymes with EC numbers

Genes in model organisms:
- Arabidopsis thaliana (thale cress): QUL1, TSD2, QUL2
- Oryza sativa japonica (Japanese rice): 4330770

References:
- Krupkova E et al. The TUMOROUS SHOOT DEVELOPMENT2 gene of Arabidopsis encoding a putative methyltransferase is required for cell adhesion and co-ordinated plant development. Plant J 50:735-50 (2007) doi:10.1111/j.1365-313X.2007.03123.x
